MNXR199272: meromycolic-acid:holo-[acp Pks13] ligase

Reaction: diphosphate + Meromycoloyl-[acp Pks13] + AMP = Meromycolic acid + ATP + Acyl-carrier protein
Not balanced or not checked.
Compounds:
- diphosphate (MNXM11; chebi:33019), HO7P2, charge -3, SMILES [H]OP(=O)([O-])OP(=O)([O-])[O-]
- Meromycoloyl-[acp Pks13] (MNXM1562573; keggC:C22874), C5H8OS*2, charge 0, SMILES [*]CCCCC(=O)S[*]
- AMP (MNXM728294; chebi:456215), C10H12N5O7P, charge -2, SMILES NC1=NC=NC2=C1N=CN2[C@@H]1O[C@H](COP(=O)([O-])[O-])[C@@H](O)[C@H]1O
- Meromycolic acid (MNXM1562572; keggC:C22873), C5H9O2*, charge 0, SMILES [*]CCCCC(=O)O
- ATP (MNXM3; chebi:30616), C10H12N5O13P3, charge -4, SMILES NC1=NC=NC2=C1N=CN2[C@@H]1O[C@H](COP(=O)([O-])OP(=O)([O-])OP(=O)([O-])[O-])[C@@H](O)[C@H]1O
- Acyl-carrier protein (MNXM740694; keggC:C00229), H4S*, charge 0, SMILES [H]S[*]([H])([H])[H]
EC numbers: 6.2.1.-

The same reaction in each source database:
- KEGG R13274 (meromycolic-acid:holo-[acp Pks13] ligase): ATP + Meromycolic acid + Acyl-carrier protein <=> AMP + Diphosphate + Meromycoloyl-[acp Pks13]
